Kinetic measurements of one enzymatic reaction
Homo sapiens: S-methyl-5'-thioadenosine phosphorylase (EC 2.4.2.28), MTAP (Q13126). Source: Purification and characterization of 5'-deoxy-5'-methylthioadenosine (MTA) phosphorylase from human liver (PMID 1903946).
  - forward direction; tissue liver; pH 7.4, 37 °C; Km(5'-Deoxyadenosine) 3.1e-06 ± 3e-07 M

Reaction: Phosphate + 5'-Deoxyadenosine <-> Adenine + 5-Deoxy-D-ribose 1-phosphate (SABIO-RK)
MetaNetX Reaction: MNXR131666